NrdR regulon
Rhodobacterales bacterium HTCC2654, RegPrecise 3

Biological process: Deoxyribonucleotide biosynthesis
Effector: Deoxyribonucleotides
Regulator family: NrdR
Regulator locus tag: RB2654_05552
Regulog: NrdR - Rhodobacterales
Regulator type: Transcription factor
Regulation mode: repressor
Size: 1 genes in 1 operons
Method: comparative genomics reconstruction; positions are relative to the first gene's start codon

Regulated operons:
- nrdJ. Site: CCACAACATATAGTGG at -209 (score 5.4). Genes: nrdJ (RB2654_04361): Ribonucleotide reductase of class II (coenzyme B12-dependent) (EC 1.17.4.1).
